iG2583_1286: Biomass and maintenance functions
Organism: Escherichia coli O55:H7 str. CB9615
4 reactions and 2 genes.

1. E. coli biomass objective function (iJO1366) - WT - with 53.95 GAM estimate
   0.000223 10-Formyltetrahydrofolate [cytosol] + 0.000223 2-Demethylmenaquinol 8 [cytosol] + 2.5e-05 [2Fe-2S] iron-sulfur cluster [cytosol] + 0.000248 [4Fe-4S] iron-sulfur cluster [cytosol] + 0.000223 5-Methyltetrahydrofolate [cytosol] + 0.000279 Acetyl-CoA [cytosol] + 0.000223 Adenosylcobalamin [cytosol] + 0.499149 L-Alanine [cytosol] + 0.000223 S-Adenosyl-L-methionine [cytosol] + 0.28742 L-Arginine [cytosol] + 0.234232 L-Asparagine [cytosol] + 0.234232 L-Aspartate [cytosol] + 54.12 ATP [cytosol] + 0.000116 Bis-molybdopterin guanine dinucleotide [cytosol] + 2e-06 Biotin [cytosol] + 0.004952 Calcium [cytosol] + 0.000223 Chorismate [cytosol] + 0.004952 Chloride [cytosol] + 0.002944 Cardiolipin (tetrahexadecanoyl, n-C16:0) [periplasm] + 0.00229 Cardiolipin (tetrahexadec-9-enoyl, n-C16:1) [periplasm] + 0.00118 Cardiolipin (tetraoctadec-11-enoyl, n-C18:1) [periplasm] + 0.000168 CoA [cytosol] + 2.4e-05 Co2+ [cytosol] + 0.008151 Core oligosaccharide lipid A [extracellular space] + 0.129799 CTP [cytosol] + 0.000674 Copper [cytosol] + 0.088988 L-Cysteine [cytosol] + 0.024805 DATP [cytosol] + 0.025612 DCTP [cytosol] + 0.025612 DGTP [cytosol] + 0.024805 DTTP [cytosol] + 0.000223 Enterochelin [cytosol] + 0.000223 FAD [cytosol] + 0.006388 Fe2+ [cytosol] + 0.007428 Iron (Fe3+) [cytosol] + 0.255712 L-Glutamine [cytosol] + 0.255712 L-Glutamate [cytosol] + 0.595297 Glycine [cytosol] + 0.154187 Glycogen [cytosol] + 0.000223 Reduced glutathione [cytosol] + 0.209121 GTP [cytosol] + 48.7529 H2O [cytosol] + 0.000223 Heme O [cytosol] + 0.092056 L-Histidine [cytosol] + 0.282306 L-Isoleucine [cytosol] + 0.18569 Potassium [cytosol] + 0.437778 L-Leucine [cytosol] + 3e-06 Lipoate (protein bound) [cytosol] + 0.333448 L-Lysine [cytosol] + 3.1e-05 Malonyl CoA [cytosol] + 0.149336 L-Methionine [cytosol] + 0.008253 Magnesium [cytosol] + 0.000223 5,10-Methylenetetrahydrofolate [cytosol] + 0.000658 Manganese [cytosol] + 7e-06 Molybdate [cytosol] + 7e-06 Molybdopterin cytosine dinucleotide [cytosol] + 7e-06 Molybdopterin guanine dinucleotide [cytosol] + 0.000223 Menaquinol 8 [cytosol] + 0.001345 Two linked disacharide tripeptide murein units (uncrosslinked, middle of chain) [periplasm] + 0.000605 Two disacharide linked murein units, tripeptide crosslinked tetrapeptide (A2pm->D-ala) (middle of chain) [periplasm] + 0.005381 Two linked disacharide tetrapeptide murein units (uncrosslinked, middle of chain) [periplasm] + 0.005448 Two disacharide linked murein units, tetrapeptide corsslinked tetrapeptide (A2pm->D-ala) (middle of chain) [periplasm] + 0.000673 Three disacharide linked murein units (tetrapeptide crosslinked tetrapeptide (A2pm->D-ala) & tetrapeptide corsslinked tetrapeptide (A2pm->D-ala)) (middle of chain) [periplasm] + 0.001787 NAD+ [cytosol] + 4.5e-05 NADH [cytosol] + 0.000112 NADP+ [cytosol] + 0.000335 NADPH [cytosol] + 0.012379 Ammonium [cytosol] + 0.000307 Nickel [cytosol] + 0.012366 Phosphatidylethanolamine (dihexadecanoyl, n-C16:0) [cytosol] + 0.031798 Phosphatidylethanolamine (dihexadecanoyl, n-C16:0) [periplasm] + 0.009618 Phosphatidylethanolamine (dihexadec-9enoyl, n-C16:1) [cytosol] + 0.024732 Phosphatidylethanolamine (dihexadec-9enoyl, n-C16:1) [periplasm] + 0.004957 Phosphatidylethanolamine (dioctadec-11-enoyl, n-C18:1) [cytosol] + 0.012747 Phosphatidylethanolamine (dioctadec-11-enoyl, n-C18:1) [periplasm] + 0.005707 Phosphatidylglycerol (dihexadecanoyl, n-C16:0) [cytosol] + 0.004892 Phosphatidylglycerol (dihexadecanoyl, n-C16:0) [periplasm] + 0.004439 Phosphatidylglycerol (dihexadec-9-enoyl, n-C16:1) [cytosol] + 0.003805 Phosphatidylglycerol (dihexadec-9-enoyl, n-C16:1) [periplasm] + 0.002288 Phosphatidylglycerol (dioctadec-11-enoyl, n-C18:1) [cytosol] + 0.001961 Phosphatidylglycerol (dioctadec-11-enoyl, n-C18:1) [periplasm] + 0.180021 L-Phenylalanine [cytosol] + 0.000223 Protoheme [cytosol] + 0.214798 L-Proline [cytosol] + 0.03327 Putrescine [cytosol] + 0.000223 Pyridoxal 5'-phosphate [cytosol] + 0.000223 Ubiquinol-8 [cytosol] + 0.000223 Riboflavin [cytosol] + 0.209684 L-Serine [cytosol] + 0.000223 Siroheme [cytosol] + 0.004126 Sulfate [cytosol] + 0.006744 Spermidine [cytosol] + 9.8e-05 Succinyl-CoA [cytosol] + 0.000223 5,6,7,8-Tetrahydrofolate [cytosol] + 0.000223 Thiamine diphosphate [cytosol] + 0.246506 L-Threonine [cytosol] + 0.055234 L-Tryptophan [cytosol] + 0.133993 L-Tyrosine [cytosol] + 5.5e-05 Undecaprenyl diphosphate [cytosol] + 0.140101 UTP [cytosol] + 0.411184 L-Valine [cytosol] + 0.000324 Zinc [cytosol] -> 53.95 ADP [cytosol] + 53.95 H+ [cytosol] + 53.9459 Phosphate [cytosol] + 0.749831 Diphosphate [cytosol]

2. E. coli biomass objective function (iJO1366) - core - with 53.95 GAM estimate
   0.000223 10-Formyltetrahydrofolate [cytosol] + 2.6e-05 [2Fe-2S] iron-sulfur cluster [cytosol] + 0.000223 2-Octaprenyl-6-hydroxyphenol [cytosol] + 0.00026 [4Fe-4S] iron-sulfur cluster [cytosol] + 0.513689 L-Alanine [cytosol] + 0.000223 S-Adenosyl-L-methionine [cytosol] + 0.295792 L-Arginine [cytosol] + 0.241055 L-Asparagine [cytosol] + 0.241055 L-Aspartate [cytosol] + 54.1248 ATP [cytosol] + 0.000122 Bis-molybdopterin guanine dinucleotide [cytosol] + 2e-06 Biotin [cytosol] + 0.005205 Calcium [cytosol] + 0.005205 Chloride [cytosol] + 0.000576 CoA [cytosol] + 2.5e-05 Co2+ [cytosol] + 0.133508 CTP [cytosol] + 0.000709 Copper [cytosol] + 0.09158 L-Cysteine [cytosol] + 0.026166 DATP [cytosol] + 0.027017 DCTP [cytosol] + 0.027017 DGTP [cytosol] + 0.026166 DTTP [cytosol] + 0.000223 FAD [cytosol] + 0.006715 Fe2+ [cytosol] + 0.007808 Iron (Fe3+) [cytosol] + 0.26316 L-Glutamine [cytosol] + 0.26316 L-Glutamate [cytosol] + 0.612638 Glycine [cytosol] + 0.215096 GTP [cytosol] + 48.6015 H2O [cytosol] + 0.094738 L-Histidine [cytosol] + 0.290529 L-Isoleucine [cytosol] + 0.195193 Potassium [cytosol] + 0.019456 KDO(2)-lipid IV(A) [extracellular space] + 0.450531 L-Leucine [cytosol] + 0.343161 L-Lysine [cytosol] + 0.153686 L-Methionine [cytosol] + 0.008675 Magnesium [cytosol] + 0.000223 5,10-Methylenetetrahydrofolate [cytosol] + 0.000691 Manganese [cytosol] + 7e-06 Molybdate [cytosol] + 0.013894 Two disacharide linked murein units, pentapeptide crosslinked tetrapeptide (A2pm->D-ala) (middle of chain) [periplasm] + 0.001831 NAD+ [cytosol] + 0.000447 NADP+ [cytosol] + 0.013013 Ammonium [cytosol] + 0.000323 Nickel [cytosol] + 0.017868 Phosphatidylethanolamine (dihexadecanoyl, n-C16:0) [cytosol] + 0.045946 Phosphatidylethanolamine (dihexadecanoyl, n-C16:0) [periplasm] + 0.054154 Phosphatidylethanolamine (dihexadec-9enoyl, n-C16:1) [cytosol] + 0.02106 Phosphatidylethanolamine (dihexadec-9enoyl, n-C16:1) [periplasm] + 0.185265 L-Phenylalanine [cytosol] + 0.000223 Protoheme [cytosol] + 0.221055 L-Proline [cytosol] + 0.000223 Pyridoxal 5'-phosphate [cytosol] + 0.000223 Riboflavin [cytosol] + 0.215792 L-Serine [cytosol] + 0.000223 Siroheme [cytosol] + 0.004338 Sulfate [cytosol] + 0.000223 5,6,7,8-Tetrahydrofolate [cytosol] + 0.000223 Thiamine diphosphate [cytosol] + 0.253687 L-Threonine [cytosol] + 0.056843 L-Tryptophan [cytosol] + 0.137896 L-Tyrosine [cytosol] + 5.5e-05 Undecaprenyl diphosphate [cytosol] + 0.144104 UTP [cytosol] + 0.423162 L-Valine [cytosol] + 0.000341 Zinc [cytosol] -> 53.95 ADP [cytosol] + 53.95 H+ [cytosol] + 53.9457 Phosphate [cytosol] + 0.773903 Diphosphate [cytosol]

3. ATP maintenance requirement, EC 3.6.1.5, 3.6.3.34, 3.6.3.20, 3.6.3.53, 3.6.3.8, 3.6.3.32, 3.6.4.12, 3.6.3.48, 3.6.3.40, 3.6.3.9, 3.6.3.23, 3.6.3.22, 3.6.3.54, 3.6.3.1, 3.6.1.8, 3.6.3.29, 3.6.3.17, 3.6.3.50, 3.6.3.39, 3.6.3.19, 3.6.3.4, 3.6.3.35, 3.6.3.16, 3.6.4.4, 3.6.3.37, 3.6.4.8, 3.6.3.31, 3.6.3.6, 3.6.4.5, 3.6.3.52, 3.6.3.2, 3.6.3.14, 3.6.3.51, 3.6.3.25, 3.6.3.38, 3.6.3.33, 3.6.3.43, 3.6.4.10, 3.6.4.13, 3.6.3.3, 3.6.3.10, 3.6.3.24, 3.6.3.44, 3.6.3.15, 3.6.3.5, 3.6.1.3, 3.6.1.15, 3.6.4.2, 3.6.4.3, 3.6.3.42, 3.6.3.11, 3.6.3.28, 3.6.3.30, 3.6.4.1, 3.6.4.11, 3.6.3.47, 3.6.4.6, 3.6.3.36, 3.6.3.21, 3.6.3.12, 3.6.3.18, 3.6.3.26, 3.6.3.27, 3.6.3.7, 3.6.4.9, 3.6.4.7, 3.6.3.46, 3.6.3.41, 3.6.3.49
   ATP + H2O -> ADP + H+ + Phosphate  (cytosol)

4. Nucleoside-triphosphatase (ATP), EC 3.6.1.5, 3.6.3.34, 3.6.3.20, 3.6.3.53, 3.6.3.8, 3.6.3.32, 3.6.4.12, 3.6.3.48, 3.6.3.40, 3.6.3.9, 3.6.3.23, 3.6.3.22, 3.6.3.54, 3.6.3.1, 3.6.1.8, 3.6.3.29, 3.6.3.17, 3.6.3.50, 3.6.3.39, 3.6.3.19, 3.6.3.4, 3.6.3.35, 3.6.3.16, 3.6.4.4, 3.6.3.37, 3.6.4.8, 3.6.3.31, 3.6.3.6, 3.6.4.5, 3.6.3.52, 3.6.3.2, 3.6.3.14, 3.6.3.51, 3.6.3.25, 3.6.3.38, 3.6.3.33, 3.6.3.43, 3.6.4.10, 3.6.4.13, 3.6.3.3, 3.6.3.10, 3.6.3.24, 3.6.3.44, 3.6.3.15, 3.6.3.5, 3.6.1.3, 3.6.1.15, 3.6.4.2, 3.6.4.3, 3.6.3.42, 3.6.3.11, 3.6.3.28, 3.6.3.30, 3.6.4.1, 3.6.4.11, 3.6.3.47, 3.6.4.6, 3.6.3.36, 3.6.3.21, 3.6.3.12, 3.6.3.18, 3.6.3.26, 3.6.3.27, 3.6.3.7, 3.6.4.9, 3.6.4.7, 3.6.3.46, 3.6.3.41, 3.6.3.49
   ATP + H2O -> ADP + H+ + Phosphate  (cytosol)
   Genes: hscC or rsgA

Genes: hscC, rsgA